Left side:
- nonanoyl-CoA [nonanoyl-CoA(4−)]: CHEBI:76291; formula C30H48N7O17P3S, charge -4; SMILES CCCCCCCCC(=O)SCCNC(=O)CCNC(=O)[C@H](O)C(C)(C)COP(=O)([O-])OP(=O)([O-])OC[C@H]1O[C@@H](n2cnc3c(N)ncnc32)[C@H](O)[C@@H]1OP(=O)([O-])[O-]
- O2 [dioxygen]: CHEBI:15379; formula O2, charge 0; SMILES O=O
Right side:
- (2E)-nonenoyl-CoA [trans-2-nonenoyl-CoA(4−)]: CHEBI:76292; formula C30H46N7O17P3S, charge -4; SMILES CCCCCC/C=C/C(=O)SCCNC(=O)CCNC(=O)[C@H](O)C(C)(C)COP(=O)([O-])OP(=O)([O-])OC[C@H]1O[C@@H](n2cnc3c(N)ncnc32)[C@H](O)[C@@H]1OP(=O)([O-])[O-]
- H2O2 [hydrogen peroxide]: CHEBI:16240; formula H2O2, charge 0; SMILES OO
Reaction SMILES (left to right): CCCCCCCCC(=O)SCCNC(=O)CCNC(=O)[C@H](O)C(C)(C)COP(=O)([O-])OP(=O)([O-])OC[C@H]1O[C@@H](N2C=NC3=C2N=CN=C3N)[C@H](O)[C@@H]1OP(=O)([O-])[O-].O=O>>CCCCCC/C=C/C(=O)SCCNC(=O)CCNC(=O)[C@H](O)C(C)(C)COP(=O)([O-])OP(=O)([O-])OC[C@H]1O[C@@H](N2C=NC3=C2N=CN=C3N)[C@H](O)[C@@H]1OP(=O)([O-])[O-].[H]OO[H]
Status: approved, chemically balanced.

Enzymes curated in Swiss-Prot (1 proteins, 1 organisms):
- Caenorhabditis elegans: acox-1.1, Acyl-coenzyme A oxidase acox-1.1 (O62140; experimental; PMID:25775534, PMID:29537254, PMID:29863473)

Literature: PMID:7462191, PMID:27551084, PMID:25775534, PMID:29863473

These participants make up RHEA:38987: nonanoyl-CoA + O2 = (2E)-nonenoyl-CoA + H2O2
Gene Ontology function: GO:0120523 medium-chain fatty acyl-CoA oxidase activity
Specific form of: a medium-chain 2,3-saturated fatty acyl-CoA + O2 = a medium-chain (2E)-enoyl-CoA + H2O2 (RHEA:78855)
